L-leucyl-(O-isoindolinone)-D-homoserine + L-alanyl-L-glutamine + ATP = L-Leu-D-Isd-L-Ala-L-Gln + AMP + diphosphate + H(+)
Rhea reaction RHEA:85791

Left side:
- L-leucyl-(O-isoindolinone)-D-homoserine [L-leucyl-(O-isoindolinone)-D-homoserine zwitterion]: CHEBI:234547; formula C19H27N3O6, charge 0; SMILES CC(C)C[C@H]([NH3+])C(=O)N[C@H](CCOc1cc(O)cc2c1C(=O)N[C@@H]2C)C(=O)[O-]
- L-alanyl-L-glutamine [Ala-Gln zwitterion]: CHEBI:74387; formula C8H15N3O4, charge 0; SMILES C[C@H]([NH3+])C(=O)N[C@@H](CCC(N)=O)C(=O)[O-]
- ATP [ATP(4−)]: CHEBI:30616; formula C10H12N5O13P3, charge -4; SMILES Nc1ncnc2c1ncn2[C@@H]1O[C@H](COP(=O)([O-])OP(=O)([O-])OP(=O)([O-])[O-])[C@@H](O)[C@H]1O
Right side:
- L-Leu-D-Isd-L-Ala-L-Gln [L-Leu-D-Isd-L-Ala-L-Gln zwitterion]: CHEBI:234548; formula C27H40N6O9, charge 0; SMILES CC(C)C[C@H]([NH3+])C(=O)N[C@H](CCOc1cc(O)cc2c1C(=O)N[C@@H]2C)C(=O)N[C@@H](C)C(=O)N[C@@H](CCC(N)=O)C(=O)[O-]
- AMP [adenosine 5'-monophosphate(2−)]: CHEBI:456215; formula C10H12N5O7P, charge -2; SMILES Nc1ncnc2c1ncn2[C@@H]1O[C@H](COP(=O)([O-])[O-])[C@@H](O)[C@H]1O
- diphosphate [diphosphate(3−)]: CHEBI:33019; formula HO7P2, charge -3; SMILES O=P([O-])([O-])OP(=O)([O-])O
- H(+) [hydron]: CHEBI:15378; formula H, charge 1; SMILES [H+]
Reaction SMILES (left to right): CC(C)C[C@H]([NH3+])C(=O)N[C@H](CCOC1=C2\C(=O)N[C@H](C)\C2=C/C(O)=C\1)C(=O)[O-].C[C@H]([NH3+])C(=O)N[C@@H](CCC(N)=O)C(=O)[O-].NC1=NC=NC2=C1N=CN2[C@@H]1O[C@H](COP(=O)([O-])OP(=O)([O-])OP(=O)([O-])[O-])[C@@H](O)[C@H]1O>>CC(C)C[C@H]([NH3+])C(=O)N[C@H](CCOC1=C2\C(=O)N[C@H](C)\C2=C/C(O)=C\1)C(=O)N[C@@H](C)C(=O)N[C@@H](CCC(N)=O)C(=O)[O-].NC1=NC=NC2=C1N=CN2[C@@H]1O[C@H](COP(=O)([O-])[O-])[C@@H](O)[C@H]1O.O=P([O-])([O-])OP(=O)([O-])O.[H+]
Status: approved, chemically balanced.

Enzymes curated in Swiss-Prot (1 proteins, 1 organisms):
- Uncinocarpus reesii (strain UAMH 1704) (Gymnoascus siglerae): uncG, Amide-bond synthetase uncG (C4JF78; physiological direction left-to-right; experimental; PMID:40387549)

Literature: PMID:40387549
